# 1'-Hydroxy-gamma-carotene <=> 1'-Hydroxy-1',2'-dihydro-beta,psi-caroten-4'-one
KEGG reaction R12752

[Equation]
1'-Hydroxy-gamma-carotene <=> 1'-Hydroxy-1',2'-dihydro-beta,psi-caroten-4'-one

[Compounds]
  1'-Hydroxy-gamma-carotene (C15859, C40H58O)
  1'-Hydroxy-1',2'-dihydro-beta,psi-caroten-4'-one (C22346, C40H56O2)

[Substrate-product pairs]
  1'-Hydroxy-gamma-carotene / 1'-Hydroxy-1',2'-dihydro-beta,psi-caroten-4'-one (RC03555)

[Pathways]
  Carotenoid biosynthesis (map00906)
  Metabolic pathways (map01100)
  Biosynthesis of secondary metabolites (map01110)

[Modules]
  Okenone biosynthesis, bacteria, lycopene => okenone (M01043)

[Orthologs]
  1'-hydroxy-gamma-carotene C-4' ketolase (cruO, K25073)

[Comment]
  1'-hydroxy-gamma-carotene C-4' ketolase (cruO)
